A mathematical model (Rattus rattus)

Compartments: cytosol (size 1) GO:0005829; ER_store (size 1) GO:0005783

Species
- CaI [cytosol]: initial 0.1; CHEBI:29108; KEGG C00076
- IP3 [cytosol]: initial 0.05; CHEBI:16595; KEGG C01255
- CaS [ER_store]: initial 1100; CHEBI:29108; KEGG C00076
- g [cytosol]: initial 0; GO:0019855

Reactions
1. JChannel: CaS [ER_store] => CaI [cytosol]
   modifiers: IP3 [cytosol] (raises the rate), g [cytosol] (lowers the rate)
   rate = (1 - g) * (A * (IP3 * 0.5)^4 / (IP3 * 0.5 + k1)^4 + L) * CaS
   GO:0051209
2. JPump: CaI [cytosol] => CaS [ER_store]
   rate = B * (CaI * 0.01)^2 / ((CaI * 0.01)^2 + k2^2)
   GO:0060401
3. kPLC: (nothing) => IP3 [cytosol]
   modifier: CaI [cytosol] (raises the rate)
   rate = C * (1 - k3 / (CaI * 0.01 + k3) * 1 / (1 + R))
   GO:0032959
4. kPhosphatase: IP3 [cytosol] => (nothing)
   rate = D * IP3 * 0.5
   GO:0032961
5. inhibition_parameter1: (nothing) => g [cytosol]
   modifier: CaI [cytosol] (raises the rate)
   rate = E * (CaI * 0.01)^4 * (1 - g)
6. inhibition_parameter2: g [cytosol] => (nothing)
   modifier: CaI [cytosol]
   rate = F

Parameters
A = 20 psec; B = 40 microMpsec; C = 1.1 microMpsec; D = 2 psec; E = 1 microM4; F = 0.02 psec; k1 = 0.5 microM; k2 = 0.15 microM; k3 = 1 microM; L = 0.01 psec; R = 0.09

This is Meyer1991_CalciumSpike_ICC (BioModels BIOMD0000000224).

Organism: Rattus rattus
Publication: PMID 1867714
Annotated as: GO:0051279

This a model from the article:
Calcium spiking.
Meyer T, Stryer L Annu Rev Biophys Biophys Chem1991:20:153-74 1867714,
Abstract:
No Abstract Available
The IP3-Ca2+ Crosscoupling Model (ICC) is reviewed by Meyer and Stryer in 1991, originally from Meyer and Stryer, 1988. PMID - 2455890 Parameters refer to figures 5 and 6 of the article which were reproduced by using Copasi 4.5 (Build 30). Species CaI and IP3 are buffered to 1% and 50% percent, respectively.